Organism: Francisella tularensis subsp. mediasiatica (strain FSC147)

Sub-pathway: CoA from (R)-pantothenate
Step 4 of 5: Phosphopantetheine adenylyltransferase, gene coaD (FTM_1263), UniProt B2SHB2, EC 2.7.7.3
  (R)-4'-phosphopantetheine + ATP + H(+) = 3'-dephospho-CoA + diphosphate [RHEA:19801]
  Cofactors: Mg(2+)
  Location: Cytoplasm
  Evidence for the pathway: by sequence model

Pathway: coenzyme A biosynthesis (cofactor biosynthesis) in Francisella tularensis subsp. mediasiatica (strain FSC147).
